Regulon: HutC regulon
Species: Shewanella oneidensis MR-1
Database: RegPrecise 3
Biological process: Histidine utilization
Effector: cis-Urocanic acid
Regulator family: GntR/Others
Regulator locus tag: SO0096
Regulog: HutC - Shewanellaceae
Regulator type: Transcription factor
Regulation mode: repressor
Size: 4 genes in 2 operons
Method: comparative genomics reconstruction; positions are relative to the first gene's start codon

Regulated operons:
- hutI. Sites: TAGCTTGTATATACAAGTAA at -95 (score 6.5); ATACAAGTAAATACAAGCTA at -85 (score 4.5). Genes: hutI (SO0095): Imidazolonepropionase (EC 3.5.2.7).
- hutC-hutU-hutH. Sites: TAGCTTGTATTTACTTGTAT at -141 (score 5.6); TTACTTGTATATACAAGCTA at -131 (score 6.1). Genes: hutC (SO0096): Histidine utilization repressor, GntR family; hutU (SO0097): Urocanate hydratase (EC 4.2.1.49); hutH (SO0098): Histidine ammonia-lyase (EC 4.3.1.3).
